CSNK1A1 (Homo sapiens): relations recorded in HumanCyc
These relations were computed from reaction records, so a cited paper may support only one of the underlying steps.

CSNK1A1 catalyses a step that follows the step catalysed by OGA [PMID 11788610].